Organism: Burkholderia glumae BGR1
Source: RegPrecise 3
Regulator type: Transcription factor
Size: 2 genes in 1 operons
Method: comparative genomics reconstruction; positions are relative to the first gene's start codon

Regulated operons:
- COG1917-COG2128. Site: CCATGGTACA-(14)-TTTCAGTGCT at -91 (score 8.2). Genes: COG1917 (bglu_2g19030): Uncharacterized conserved protein, contains double-stranded beta-helix domain; COG2128 (bglu_2g19040): Uncharacterized conserved protein.

Regulon: Bamb_6386 regulon
Regulator family: GntR/MocR
Regulator locus tag: bglu_2g19020
Regulog: Bamb_6386 - Burkholderia
